# 5'-(N7-methyl 5'-triphosphoguanosine)-[mRNA] diphosphatase
EC 3.6.1.59
Class: Hydrolases > Acting on acid anhydrides > In phosphorus-containing anhydrides
Systematic name: 5'-(N7-methyl 5'-triphosphoguanosine)-[mRNA] N7-methylguanosine 5'-phosphate phosphohydrolase
Also called: DcpS; m7GpppX pyrophosphatase; m7GpppN m7GMP phosphohydrolase; m7GpppX diphosphatase; m7G5'ppp5'N m7GMP phosphohydrolase

## Reaction
a 5'-(N7-methyl 5'-triphosphoguanosine)-[mRNA] + H2O = N7-methylguanosine 5'-phosphate + a 5'-diphospho-[mRNA]

## Reactions in KEGG
7-Methylguanosine 5'-triphospho-5'-oligonucleotide + H2O <=> 7-Methylguanosine 5'-phosphate + Oligonucleotide 5'-diphosphate (R04368)

## Substrates
5'-(N7-methyl 5'-triphosphoguanosine)-[mRNA]; H2O

## Products
N7-methylguanosine 5'-phosphate; 5'-diphospho-[mRNA]

## Comment
The enzyme removes (decaps) the N7-methylguanosine 5-phosphate cap from an mRNA degraded to a maximal length of 10 nucleotides [3,6]. Decapping is an important process in the control of eukaryotic mRNA degradation. The enzyme functions to clear the cell of cap structure following decay of the RNA body [2]. The nematode enzyme can also decap triply methylated substrates, 5'-(N2,N2,N7-trimethyl 5'-triphosphoguanosine)-[mRNA] [4].

## Orthologs
m7GpppX diphosphatase (DCPS, DCS, K12584): human DCPS; budding yeast DCS1

## History
EC 3.6.1.59 created 2012, modified 2013

## References
Malys N and McCarthy JE. Dcs2, a novel stress-induced modulator of m7GpppX pyrophosphatase activity that locates to P bodies. J Mol Biol 363:370-82 (2006) PMID:16963086
Liu SW et al. Mechanistic and kinetic analysis of the DcpS scavenger decapping enzyme. J Biol Chem 283:16427-36 (2008) PMID:18441014
Liu H et al. The scavenger mRNA decapping enzyme DcpS is a member of the HIT family of pyrophosphatases. EMBO J 21:4699-708 (2002) PMID:12198172
van Dijk E et al. DcpS can act in the 5'-3' mRNA decay pathway in addition to the 3'-5' pathway. Proc Natl Acad Sci U S A 100:12081-6 (2003) PMID:14523240
Chen N et al. Crystal structures of human DcpS in ligand-free and m7GDP-bound forms suggest a dynamic mechanism for scavenger mRNA decapping. J Mol Biol 347:707-18 (2005) PMID:15769464
Cohen LS et al. Nematode m7GpppG and m3(2,2,7)GpppG decapping: activities in Ascaris embryos and  characterization of C. elegans scavenger DcpS. RNA 10:1609-24 (2004) PMID:15383679
Wypijewska A et al. 7-methylguanosine diphosphate (m(7)GDP) is not hydrolyzed but strongly bound by decapping scavenger (DcpS) enzymes and potently inhibits their activity. Biochemistry 51:8003-13 (2012) PMID:22985415
